Forkhead box protein O4 (FOXO4) (Forkhead box protein O4, FOXO4, UniProt P98177)

Organism: Homo sapiens

Function
Transcription factor involved in the regulation of the insulin signaling pathway. Binds to insulin-response elements (IREs) and can activate transcription of IGFBP1. Down-regulates expression of HIF1A and suppresses hypoxia-induced transcriptional activation of HIF1A-modulated genes. Also involved in negative regulation of the cell cycle

Reactions it takes part in
AKT1_phosphate-phosphate complex + Forkhead box protein O3 (FOXO3) => [Forkhead box protein O3 (FOXO3)-phosphate:14-3-3 protein eta (YWHAH):Forkhead box protein O4 (FOXO4):Forkhead box protein O1]